Reaction catalysed:
- L-cysteine + H2O = hydrogen sulfide + pyruvate + NH4(+) + H(+)
Rhea reactions: L-cysteine + H2O = hydrogen sulfide + pyruvate + NH4(+) + H(+) (RHEA:24931)
Cofactors recorded on its proteins: [4Fe-4S] cluster (5), pyridoxal 5'-phosphate (5)
Pathways recorded on its proteins:
- Amino-acid biosynthesis; L-methionine biosynthesis via de novo pathway; L-homocysteine from L-cystathionine (1)

Swiss-Prot proteins (10 in 9 organisms):
- Arabidopsis thaliana (Mouse-ear cress): LCD (Q9M1R1)
- Escherichia coli (strain K12): metC (P06721)
- Fusobacterium nucleatum subsp. nucleatum (strain ATCC 25586 / DSM 15643 / BCRC 10681 / CIP 101130 / JCM 8532 / KCTC 2640 / LMG 13131 / VPI 4355): FN1419 (Q8RDT4)
- Methanocaldococcus jannaschii (strain ATCC 43067 / DSM 2661 / JAL-1 / JCM 10045 / NBRC 100440) (Methanococcus jannaschii): MJ1025 (Q58431)
- Methanococcus maripaludis (strain C5 / ATCC BAA-1333): MmarC5_0110 (A4FW56)
- Methanococcus maripaludis (strain C6 / ATCC BAA-1332): MmarC6_1205 (A9A9J5)
- Methanococcus maripaludis (strain C7 / ATCC BAA-1331): MmarC7_0713 (A6VH54)
- Methanococcus maripaludis (strain DSM 14266 / JCM 13030 / NBRC 101832 / S2 / LL): MMP1468 (Q6LX84)
- Oryza sativa subsp. japonica (Rice): Os01g0290100 (Q9LGZ2), Os01g0290600 (Q5JNT6)

This is EC 4.4.1.28, L-cysteine desulfidase.
Other names: L-cysteine desulfhydrase
Class: Lyases (EC 4.-.-.-) > Carbon-sulfur lyases (EC 4.4.-.-) > Carbon-sulfur lyases (EC 4.4.1.-)
Comments:
- The enzyme from the archaeon Methanocaldococcus jannaschii contains a [4Fe-4S] cluster and is specific for L-cysteine (cf. EC 4.4.1.1).
- It cleaves a carbon-sulfur bond releasing sulfide and the unstable enamine product 2-aminoprop-2-enoate that tautomerizes to an imine form, which undergoes a hydrolytic deamination to form pyruvate and ammonia.
- The same reaction can also be catalyzed by some pyridoxal-phosphate proteins (cf. EC 4.4.1.1).
